# KCNC4 (potassium voltage-gated channel subfamily C member 4)

Organism: Homo sapiens
Source: PhosphoSitePlus regulatory sites

Modified sites with a known effect (4):
- S8 phosphorylation: MISSVCVsSYRGRKS | domain Potassium_chann | function: receptor inactivation, altered | PMID 9649584
- S9 phosphorylation: ISSVCVSsYRGRKSG | domain Potassium_chann | function: receptor inactivation, altered | PMID 9649584
- S15 phosphorylation: SSYRGRKsGNKPPSK | domain Potassium_chann | function: receptor inactivation, altered; protein conformation; activity, inhibited | PMID 7993631; 9649584
- S21 phosphorylation: KSGNKPPsKTCLKEE | domain Potassium_chann | function: receptor inactivation, altered; protein conformation; activity, inhibited | PMID 7993631; 9649584

Protein type: Channel, potassium; Membrane protein, integral; Membrane protein, multi-pass
UniProt: Q03721
